Kinetic measurements of one enzymatic reaction
Escherichia coli: aminobutyraldehyde dehydrogenase (EC 1.2.1.19), patD (P77674). Source: Crystal structure and kinetics identify Escherichia coli YdcW gene product as a medium-chain aldehyde dehydrogenase (PMID 15381418).
  - forward direction; recombinant; pH 7.7, 22 °C; concentration(Undecanal) 0 to 0.1 M, Vmax/Km(Undecanal) 5 M^-1 s^-1, Km(Undecanal) 0.023 ± 0.003 M, concentration(unknown compound) 5e-07 to 1e-06 M, concentration(NADP+) 0.0005 M, Vmax 0.11 ± 0.006667 s^-1
  - forward direction; recombinant; pH 7.7, 22 °C; Vmax 0.1117 ± 0.008333 s^-1, concentration(Undecanal) 0 to 0.1 M, Km(Undecanal) 0.025 ± 0.004 M, concentration(NADP+) 0.0005 M, concentration(unknown compound) 5e-07 to 1e-06 M
  - forward direction; recombinant; pH 7.7, 22 °C; Km(Undecanal) 0.024 ± 0.011 M, concentration(unknown compound) 5e-07 to 1e-06 M, concentration(Undecanal) 0 to 0.1 M, Vmax 0.09167 ± 0.025 s^-1, concentration(NADP+) 0.0005 M
  - forward direction; recombinant; pH 7.7, 22 °C; Km(NADP+) 8e-05 ± 1.5e-05 M, concentration(unknown compound) 5e-07 to 1e-06 M, concentration(Undecanal) 0.009 M, Vmax 0.045 ± 0.002667 s^-1, concentration(NADP+) 0 to 0.001 M

Reaction: H2O + NADP+ + Undecanal <-> H+ + NADPH + Undecanoate (SABIO-RK)
MetaNetX Reaction: MNXR130277